Itgb6 mice emphysema 1
Organism: Mus musculus
Type: Gene Ontology causal activity model
Gene products: Itgb6, Mmp12, Tgfb1

Steps, upstream to downstream:
1. activity of Itgb6 [mutant phenotype: PMID 12634787]
   is causally upstream of or within bronchiole development [direct assay, mutant phenotype: PMID 12634787]; step 2 (gene expression) [mutant phenotype: PMID 12634787]; step 5 (lung alveolus development) [direct assay, mutant phenotype: PMID 12634787]; transforming growth factor beta receptor signaling pathway [mutant phenotype: PMID 12634787]; skin development [mutant phenotype: PMID 12634787]

2. gene expression
   input: Mmp12 [PMID 12634787]
   part of: bronchiole development [PMID 12634787]

3. activity of Mmp12 [mutant phenotype: PMID 12634787]
   is causally upstream of or within step 5 (lung alveolus development) [mutant phenotype: PMID 12634787]

4. activity of Tgfb1 [direct assay: PMID 12634787]
   is causally upstream of or within step 5 (lung alveolus development) [direct assay: PMID 12634787]

5. lung alveolus development
   is causally upstream of or within bronchiole development [direct assay, mutant phenotype: PMID 12634787]
Other statements:
- Itgb6 (active in cell surface) [direct assay: PMID 16710477]